RHEA:13853: 4-methyleneglutamate--ammonia ligase

Enzyme classification: EC 6.3.1.7, 4-methyleneglutamate--ammonia ligase
Equation: 4-methylene-L-glutamate + NH4(+) + ATP = 4-methylene-L-glutamine + AMP + diphosphate + H(+)
Left side:
- 4-methylene-L-glutamate [4-methylene-L-glutamate(1−)]: CHEBI:58733; formula C6H8NO4, charge -1; SMILES C=C(C[C@H]([NH3+])C(=O)[O-])C(=O)[O-]
- NH4(+) [ammonium]: CHEBI:28938; formula H4N, charge 1; SMILES [NH4+]
- ATP [ATP(4−)]: CHEBI:30616; formula C10H12N5O13P3, charge -4; SMILES Nc1ncnc2c1ncn2[C@@H]1O[C@H](COP(=O)([O-])OP(=O)([O-])OP(=O)([O-])[O-])[C@@H](O)[C@H]1O
Right side:
- 4-methylene-L-glutamine [4-methylene-L-glutamine zwitterion]: CHEBI:57879; formula C6H10N2O3, charge 0; SMILES C=C(C[C@H]([NH3+])C(=O)[O-])C(N)=O
- AMP [adenosine 5'-monophosphate(2−)]: CHEBI:456215; formula C10H12N5O7P, charge -2; SMILES Nc1ncnc2c1ncn2[C@@H]1O[C@H](COP(=O)([O-])[O-])[C@@H](O)[C@H]1O
- diphosphate [diphosphate(3−)]: CHEBI:33019; formula HO7P2, charge -3; SMILES O=P([O-])([O-])OP(=O)([O-])O
- H(+) [hydron]: CHEBI:15378; formula H, charge 1; SMILES [H+]
Reaction SMILES (left to right): C=C(C[C@H]([NH3+])C(=O)[O-])C(=O)[O-].[H][N+]([H])([H])[H].NC1=NC=NC2=C1N=CN2[C@@H]1O[C@H](COP(=O)([O-])OP(=O)([O-])OP(=O)([O-])[O-])[C@@H](O)[C@H]1O>>C=C(C[C@H]([NH3+])C(=O)[O-])C(N)=O.NC1=NC=NC2=C1N=CN2[C@@H]1O[C@H](COP(=O)([O-])[O-])[C@@H](O)[C@H]1O.O=P([O-])([O-])OP(=O)([O-])O.[H+]
Status: approved, chemically balanced.
Gene Ontology function: GO:0047581 4-methyleneglutamate-ammonia ligase activity
Cross-references: MetaCyc 4-METHYLENEGLUTAMATE--AMMONIA-LIGASE-RXN; KEGG R02711

Literature: PMID:6838571
